Organism: Homo sapiens
Location: Cell membrane; Multi-pass membrane protein
General function: Involved in G-protein coupled receptor protein signaling pathway
Specific function: May regulate nociceptor function and/or development, including the sensation or modulation of pain. Functions as a specific membrane receptor for beta-alanine. Beta-alanine at micromolar doses specifically evoked Ca(2+) influx in cells expressing the receptor. Beta-alanine decreases forskolin- stimulated cAMP production in cells expressing the receptor, suggesting that the receptor couples with G-protein G(q) and G(i)
Domains: 7tm_1 (PF00001)

Associated metabolites
Cyclic AMP

Gene Ontology
Component: membrane part; intrinsic to membrane; cell part; integral to membrane
Process: g-protein coupled receptor protein signaling pathway; cell surface receptor linked signaling pathway; signaling pathway; signaling

References
PMID 12044878, PMID 12909716, PMID 15037633

Protein: Mas-related G-protein coupled receptor member D (gene MRGPRD, UniProt Q8TDS7, HMDBP08150, locus 11q13.3); also called Beta-alanine receptor, G-protein coupled receptor TGR7